MNXR161044: reaction in the MetaNetX namespace

Reaction: phosphoethanolamine (MNXM187) + 1,2-dihexadecanoyl-sn-glycerol (MNXM3132) = 1,2-dihexadecanoyl-sn-glycero-3-phosphoethanolamine (MNXM32178)
Not balanced or not checked.
Compounds:
- phosphoethanolamine (MNXM187; chebi:58190), C2H7NO4P, charge -1, SMILES [NH3+]CCOP(=O)([O-])[O-]
- 1,2-dihexadecanoyl-sn-glycerol (MNXM3132; chebi:82929), C35H68O5, charge 0, SMILES CCCCCCCCCCCCCCCC(=O)OC[C@H](CO)OC(=O)CCCCCCCCCCCCCCC
- 1,2-dihexadecanoyl-sn-glycero-3-phosphoethanolamine (MNXM32178; chebi:73005), C37H74NO8P, charge 0, SMILES CCCCCCCCCCCCCCCC(=O)OC[C@H](COP(=O)([O-])OCC[NH3+])OC(=O)CCCCCCCCCCCCCCC

The same reaction in each source database:
- BiGG PLCE: 1,2-Diacyl-sn-glycerol (dihexadecanoyl, n-C16:0) + Ethanolamine phosphate C2H7NO4P = Phosphatidylethanolamine (dihexadecanoyl, n-C16:0)
